Drug: Arundic acid (JAN/INN)
KEGG drug D06296

Properties:
* Formula: C11H22O2
* Exact mass: 186.1620
* Mol weight: 186.29

Efficacy:
* Nootropic, Neuroprotectant

Comment:
* S100B protein synthesis inhibitor

Cross-references:
* CAS: 185517-21-9
* PubChem: 47207953
* LigandBox: D06296
* J-GLOBAL: J977.037B
